PIN4 (Homo sapiens): relations recorded in Comparative Toxicogenomics Database

PIN4 is affected by 4,4'-sulfonyldiphenol [PMID 34186270]; Arsenic [PMID 25304211]; Bisphenol B [PMID 34186270]; N(alpha)-methyl-L-tryptophan [PMID 31054353]; aflatoxin B1 [PMID 27153756, 30157460]; benzo[a]pyrene [PMID 27901495, 33278487]; bisphenol A [PMID 31601247, 34186270]; bisphenol F [PMID 34186270]; cannabidiol [PMID 27918106]; copper(II) sulfate [PMID 19549813]; cyclosporin A [PMID 20106945, 25562108]; dicrotophos [PMID 28302478]; fonofos [PMID 22847954]; fulvestrant [PMID 31601247]; ivermectin [PMID 32959892]; methyl methanesulfonate [PMID 23649840]; methylmercury chloride [PMID 23458150, 28001369]; paracetamol [PMID 29067470]; parathion [PMID 22847954]; potassium chromate [PMID 22714537]; ribonucleotide; sodium arsenite [PMID 28589171]; temozolomide [PMID 31758290]; terbufos [PMID 22847954]; thapsigargin [PMID 22378314].
PIN4 is affected by thimerosal [PMID 27188386]; tunicamycin [PMID 22378314]; valproic acid [PMID 19101580, 23179753, 25979313].